N(6)-acetyl-L-lysyl-[protein] (cpd42073) in ModelSEED biochemistry

Formed in:
- Acetyl-CoA + L-lysyl-[protein] <=> CoA + H+ + N(6)-acetyl-L-lysyl-[protein] (rxn52190)
- Aspirin + L-lysyl-[protein] <=> H+ + SALC + N(6)-acetyl-L-lysyl-[protein] (rxn54676)
- Acetylphosphate + L-lysyl-[protein] <=> Phosphate + H+ + N(6)-acetyl-L-lysyl-[protein] (rxn55690)
Consumed in:
- H2O + NAD + N(6)-acetyl-L-lysyl-[protein] <=> Nicotinamide + O-Acetyl-ADP-ribose + L-lysyl-[protein] (rxn51762)
- H2O + O2 + N(6)-acetyl-L-lysyl-[protein] <=> H2O2 + Acetamide + (S)-2-amino-6-oxohexanoyl-[protein] (rxn53190)
- H2O + N(6)-acetyl-L-lysyl-[protein] <=> Acetate + L-lysyl-[protein] (rxn54410)